NTN3: pathway-derived functional interactions
Reactome functional interaction network. Organism: Homo sapiens.

NTN3 is functionally linked, without direction, to [same complex, shared input] BOC, CDON.
NTN3 is functionally linked, without direction, to [same complex] NEO1.